Talin-1-Vinculin focal adhesion activation complex
Organism: Homo sapiens
Complex Portal accession: CPX-791
Also called: talin-vinculin complex
Assembly: Heterodimer

Plays a crucial role in the assembly and growth of focal adhesions which anchor the cell to the extracellular matrix through transmembrane adhesion receptor integrins and play a central role in cell migration. The assembly of focal adhesions requires the recruitment and activation of vinculin which is is present in the cytoplasm in an autoinhibited conformation with its tail is held in a pincer by its head domains, further stabilized by two high-affinity head-tail interfaces. Vinculin isactivated by talin, modulated by tensile force generated by transient associations with F-actin which leads to release of its head-tail associations. The complex helps to link integrins to the actomyosin contractile machinery. Binding of the talin head to integrins regulates their affinity for the extracellular matrix, maintains integrins in an active conformation and stabilizes the entire focal adhesion structure which contains multiple signalling components.

Properties: The C-terminal talin rod contains eleven buried amphipathic alpha-helices coined vinculin binding sites (VBSs) that reside within numerous four- and five-helix bundle domains that comprise the central talin rod, which are released from their buried locales by means of mechanical tension on the integrin:talin complex. In turn, these VBSs bind to the N-terminal seven-helix bundle domain of vinculin, creating an entirely new helix bundle that severs its head-tail interactions,thus activation vinculin..

Gene Ontology: focal adhesion (GO:0005925); regulation of focal adhesion assembly (GO:0051893)

Components:
VCL (Vinculin, UniProt P18206), 1 copy
TLN1 (Talin-1, UniProt Q9Y490), 1 copy

PDB structures: 1RKC, 1SYQ
Evidence: physical interaction evidence used in manual assertion (ECO:0000353); wwpdb:4DJ9
References: PMID 18056416, PMID 29045864